UDP-N-acetyl-alpha-D-glucosamine biosynthesis in Hamiltonella defensa subsp. Acyrthosiphon pisum (strain 5AT)

Class: Nucleotide-sugar biosynthesis

Sub-pathway: N-acetyl-alpha-D-glucosamine 1-phosphate from alpha-D-glucosamine 6-phosphate (route II)
Step 2 of 2: Bifunctional protein GlmU, gene glmU (HDEF_0226), UniProt C4K351, EC 2.7.7.23, 2.3.1.157
  alpha-D-glucosamine 1-phosphate + acetyl-CoA = N-acetyl-alpha-D-glucosamine 1-phosphate + CoA + H(+) [RHEA:13725]
  N-acetyl-alpha-D-glucosamine 1-phosphate + UTP + H(+) = UDP-N-acetyl-alpha-D-glucosamine + diphosphate [RHEA:13509]
  Cofactors: Mg(2+)
  Location: Cytoplasm
  Evidence for the pathway: by sequence model

Sub-pathway: UDP-N-acetyl-alpha-D-glucosamine from N-acetyl-alpha-D-glucosamine 1-phosphate
Step 1 of 1: Bifunctional protein GlmU, gene glmU (HDEF_0226), UniProt C4K351, EC 2.7.7.23, 2.3.1.157
  alpha-D-glucosamine 1-phosphate + acetyl-CoA = N-acetyl-alpha-D-glucosamine 1-phosphate + CoA + H(+) [RHEA:13725]
  N-acetyl-alpha-D-glucosamine 1-phosphate + UTP + H(+) = UDP-N-acetyl-alpha-D-glucosamine + diphosphate [RHEA:13509]
  Cofactors: Mg(2+)
  Location: Cytoplasm
  Function: Catalyzes the last two sequential reactions in the de novo biosynthetic pathway for UDP-N-acetylglucosamine (UDP-GlcNAc). The C-terminal domain catalyzes the transfer of acetyl group from acetyl coenzyme A to glucosamine-1-phosphate (GlcN-1-P) to produce N-acetylglucosamine-1-phosphate (GlcNAc-1-P), which is converted into UDP-GlcNAc by the transfer of uridine 5-monophosphate (from uridine 5-triphosphate), a reaction catalyzed by the N-terminal domain.
  Evidence for the pathway: by sequence model
